2-Keto-D-gluconic acid (cpd03889) in ModelSEED biochemistry

formula C6H9O7, charge -1, mass 193.0

BiGG 2dhglcn

Formed in:
- FAD + GLCN <=> FADH2 + 2-Keto-D-gluconic acid (rxn14117)
- GLCN + A <=> 2-Keto-D-gluconic acid + AH2 (rxn14158)
- NADP + GLCN <=> NADPH + H+ + 2-Keto-D-gluconic acid (rxn14160)
Consumed in:
- ATP + 2-Keto-D-gluconic acid <=> ADP + H+ + 6-Phospho-2-dehydro-D-gluconate (rxn14220)
- 2-Keto-D-gluconic acid + A <=> 2,5-diketo-D-gluconate + AH2 (rxn14252)
- NADP + 2-Keto-D-gluconic acid <=> NADPH + H+ + 2,5-diketo-D-gluconate (rxn14298)